limonene degradation III (to perillate)

Organisms with evidence: Geobacillus stearothermophilus
Source: MetaCyc
The source copy stores no step order; order and directions below are inferred from shared metabolites.

Reactions in order:
1. (4R)-limonene + oxygen + NADH + H+ => (4R)-perillyl alcohol + NAD+ + H2O (EC 1.14.13.-; RXN-11493)
   enzyme: limonene hydroxylase [Geobacillus stearothermophilus], encoded by pOT435 (O85057); cofactors: FAD
2. (4R)-perillyl alcohol + NAD+ => (4R)-perillyl aldehyde + NADH + H+ (EC 1.1.1.144; RXN-15824)
   enzyme: (4R)-perillyl alcohol dehydrogenase, gene not recorded
3. (4R)-perillyl aldehyde + oxygen + NADH => (4R)-perillate + H2O + NAD+ (EC 1.14.13.-; RXN-11462)
   enzyme: perillyl aldehyde monooxygenase, gene not recorded

Genes (1): pOT435

Identifier: PWY-6526
Pathway class: Limonene Degradation
Expected taxonomic range: Bacteria
